TXNL4B
Organism: Homo sapiens
Identifier: Q9NX01
Protein name: Thioredoxin-like protein 4B

Regulation collected from pathway and interaction resources:
Binding partners, no direction known: CENATAC [HINT, HuRI, IntAct; PMID 33961781, 32296183]; PRPF6 [HPRD, Lit-BM-17; PMID 15161931]

Intercellular roles and location: intracellular